mmu-miR-1188-5p
Mus musculus, miRTarBase

Content: experimentally tested microRNA to target interactions; genes are those of the organism named

Weak evidence from HITS-CLIP, PMID 19536157 (1):
Reps2

Weak evidence from HITS-CLIP, PMID 21258322 (14):
4930579G24Rik, Actr10, Ca5b, Gas2l3, Gm5113, Itsn1, Mrgpre, Neu3, Padi2, Pfkl, Pigv, Rtkn2, Sumf2, Tmem278

Weak evidence from HITS-CLIP, PMID 23142080 (1):
Col8a1

Weak evidence from HITS-CLIP, PMID 23597149 (8):
- Bcl2l11 (BCL2 like 11)
- Clvs1 (clavesin 1)
- Cxcl15 (C-X-C motif chemokine ligand 15)
- Dnlz (DNL-type zinc finger)
- Saa4 (serum amyloid A 4)
- Sh2d2a (SH2 domain containing 2A)
- Tmem47 (transmembrane protein 47)
- Unc93a (unc-93 homolog A)

Weak evidence from HITS-CLIP, PMID 25083871 (12):
- Clec7a (C-type lectin domain family 7, member a)
- Il18r1 (interleukin 18 receptor 1)
- Man1c1 (mannosidase, alpha, class 1C, member 1)
- Rnf11 (ring finger protein 11)
- Slc1a7 (solute carrier family 1 (glutamate transporter), member 7)
- Slc9d1 (solute carrier family 9 member D1)
- Sp9 (trans-acting transcription factor 9)
- Tmem69 (transmembrane protein 69)
- Vash1 (vasohibin 1)
- Vsnl1 (visinin-like 1)
- Wars2 (tryptophanyl tRNA synthetase 2 (mitochondrial))
- Zfp329 (zinc finger protein 329)
